Organism: Homo sapiens

Receptors in cell-cell communication lists:
- PPARA (Peroxisome proliferator-activated receptor alpha): listed by CellChatDB v2; DHEAS signalling; non-protein signaling
- PPARD (Peroxisome proliferator-activated receptor delta): listed by CellChatDB v2; DHEAS signalling; non-protein signaling
- PPARG (Peroxisome proliferator-activated receptor gamma): listed by CellChatDB v2; DHEAS signalling; non-protein signaling

Ligand: DHEAS (made or released through SULT1A1)